L-arginine biosynthesis in Rhodopseudomonas palustris (strain BisA53)

Class: Amino-acid biosynthesis

Sub-pathway: L-arginine from L-ornithine and carbamoyl phosphate
Step 1 of 3: Ornithine carbamoyltransferase, gene argF (RPE_4883), UniProt Q07GY2, EC 2.1.3.3
  carbamoyl phosphate + L-ornithine = L-citrulline + phosphate + H(+) [RHEA:19513]
  Location: Cytoplasm
  Evidence for the pathway: by sequence model
Step 2 of 3: Argininosuccinate synthase, gene argG (RPE_0034), UniProt Q07VN9, EC 6.3.4.5
  L-citrulline + L-aspartate + ATP = 2-(N(omega)-L-arginino)succinate + AMP + diphosphate + H(+) [RHEA:10932]
  Location: Cytoplasm
  Evidence for the pathway: by sequence model

Sub-pathway: N(2)-acetyl-L-ornithine from L-glutamate
Step 2 of 4: Acetylglutamate kinase, gene argB (RPE_0647), UniProt Q07TX9, EC 2.7.2.8
  N-acetyl-L-glutamate + ATP = N-acetyl-L-glutamyl 5-phosphate + ADP [RHEA:14629]
  Location: Cytoplasm
  Evidence for the pathway: by sequence model
